# GABA-A receptor, alpha1-beta3-gamma2
Organism: Mus musculus
Complex Portal accession: CPX-2983
Also called: Gamma-aminobutyric acid (GABA-A) receptor; GABA-A (a1-b3-g2) receptor; GABRA1-GABRB3-GABRG2 receptor; GABA-A receptor alpha1-beta3-gamma2
Assembly: Heteropentamer

Ligand-gated chloride channel which acts as the main driver of fast inhibitory neurotransmission in the nervous system. GABA (CHEBI:16865), the major inhibitory neurotransmitter in the vertebrate brain, mediates neuronal inhibition by binding to the GABA/benzodiazepine receptor and opening a chloride ion-selective pore. GABA-A receptors assemble in specific combinations of receptor subunits from a pool of nineteen in a cell-type specific manner, giving rise to receptors with distinct distributions and functions in both physiological and disease states. Their many allosteric sites, which bind compounds with anticonvulsant, anti-anxiety, analgesic, sedative and anaesthetic properties make GABA-A receptors attractive drug targets.

Properties: Receptor components comprise an extracellular domain (ECD) rich in beta-sheets, a transmembrane domain (TMD) consisting of four alpha helices, and two intracellular, unstructured loops; a short M1-2 and a longer M3-4 loop, connecting the alpha-helices. The ECDs harbor the sites for the natural agonist GABA and drugs, such as benzodiazepines, while the TMD hosts the binding site for allosteric modulators such as endogenous neurosteroids..The gamma2 subunit carries the benzodiazepine binding site.

Gene Ontology: extracellular ligand-gated ion channel activity (GO:0005230); chloride channel activity (GO:0005254); benzodiazepine receptor activity (GO:0008503); GABA-A receptor activity (GO:0004890); synaptic transmission, GABAergic (GO:0051932); chloride transmembrane transport (GO:1902476); gamma-aminobutyric acid signaling pathway (GO:0007214); neurotransmitter receptor activity (GO:0030594); GABA-A receptor complex (GO:1902711)

Components:
- Gabrg2 (Gamma-aminobutyric acid receptor subunit gamma-2, UniProt P22723), 1 copy
- Gabra1 (Gamma-aminobutyric acid receptor subunit alpha-1, UniProt P62812), 2 copies
- Gabrb3 (Gamma-aminobutyric acid receptor subunit beta-3, UniProt P63080), 2 copies

Ligands: Gamma-aminobutyric acid (CHEBI:16865)
Rhea reactions: RHEA:29823
ChEMBL targets: CHEMBL4296058
Evidence: biological system reconstruction evidence based on orthology evidence used in manual assertion (ECO:0005544)
References: PMID 18790874, PMID 34417930